Pathway figure: Phenazine biosynthesis [Figure modified from Mentel et al
Paper: Metabolism and function of phenazines in bacteria: impacts on the behavior of bacteria in the environment and biotechnological processes. Leland S. Pierson, et al. Appl Microbiol Biotechnol. 2010 May;86(6):1659-1670. PMC2858273, F2

Caption: Phenazine biosynthesis [Figure modified from Mentel et al. ()]. Phenazines are derived from the shikimic acid pathway that is highly conserved in most organisms. Chorismic acid serves as the phenazine branch point once the phenazine biosynthetic genes (phzABCDEFG) are expressed (note phzB, phzD, phzE, phzF and phzG are considered the five core genes). PhzC, the third enzyme in the phenazine operon, is a type II-3-deoxy-d-arabinoheptulosonate-7-phosphate that probably ensures sufficient substrate flow through the shikimic acid pathway for phenazine biosynthesis. The early steps of phenazine biosynthesis are becoming well elucidated while several of the later steps are not yet completely understood and differences may reflect variation in the final biosynthetic steps among microorganisms. From PCA a number of derivatives are formed by additional terminal modifying genes (not shown). For a thorough discussion of the pathway please see Mentel et al. ().Abbreviations: DAHP: 3-deoxy-d-arabinoheptulosonate 7-phosphate, Gln: glutamine, Glu: glutamic acid, ADIC: 2-amino-2-desoxyisochorismic acid, DHHA: trans-2,3-dihydro-3-hydroxyanthranilic acid, PCA: phenazine-1-carboxylic acid
